Reaction: 1,2-Diacyl-sn-glycerol(16:1(9Z)/20:5(5Z,8Z,11Z,14Z,17Z)) + Phosphatidylcholine(18:0/18:1(9Z)) = 1-18:0-2-lysophosphatidylcholine + Triacylglycerol (16:1(9Z)/20:5(5Z,8Z,11Z,14Z,17Z)/18:1(9Z))
Not balanced or not checked.
Compounds:
- 1,2-Diacyl-sn-glycerol(16:1(9Z)/20:5(5Z,8Z,11Z,14Z,17Z)) (MNXM1091529; biggM:12dgr1619Z205n3)
- Phosphatidylcholine(18:0/18:1(9Z)) (MNXM1093751; biggM:pc1801819Z)
- 1-18:0-2-lysophosphatidylcholine (MNXM1091651; biggM:1agpc180)
- Triacylglycerol (16:1(9Z)/20:5(5Z,8Z,11Z,14Z,17Z)/18:1(9Z)) (MNXM1094206; biggM:tag1619Z205n31819Z)

The same reaction in each source database:
- BiGG: 1-18:0-2-lysophosphatidylcholine + Triacylglycerol (16:1(9Z)/20:5(5Z,8Z,11Z,14Z,17Z)/18:1(9Z)) = 1,2-Diacyl-sn-glycerol(16:1(9Z)/20:5(5Z,8Z,11Z,14Z,17Z)) + Phosphatidylcholine(18:0/18:1(9Z))

Names: Phospholipid: diacylglycerol acyltransferase (16:1(9Z)/20:5(5Z,8Z,11Z,14Z,17Z)/18:1(9Z))

Source identifiers: BiGG PLDAGAT_HDE_EPA_OLE_PC_4_c
MetaNetX MNXR161327
